# NR3C2, nuclear receptor subfamily 3, group C, member 2 (Homo sapiens)

Lipid-related gene in the LIPID MAPS Proteome Database (LMP002058). Gene ID 4306. UniProt P08235.

Synonyms: MCR; MLR; MR; NR3C2VIT
Map Location: 4q31.1
Summary: This gene encodes the mineralocorticoid receptor, which mediates aldosterone actions on salt and water balance within restricted target cells. The protein functions as a ligand-dependent transcription factor that binds to mineralocorticoid response elements in order to transactivate target genes. Mutations in this gene cause autosomal dominant pseudohypoaldosteronism type I, a disorder characterized by urinary salt wasting. Defects in this gene are also associated with early onset hypertension with severe exacerbation in pregnancy. Alternative splicing results in multiple transcript variants. [provided by RefSeq, Oct 2009]
Disease: Early-onset hypertension with severe exacerbation in pregnancy (EOHSEP) [MIM
Disease: Pseudohypoaldosteronism 1, autosomal dominant (PHA1A) [MIM
Function: Receptor for both mineralocorticoids (MC) such as aldosterone and glucocorticoids (GC) such as corticosterone or cortisol. Binds to mineralocorticoid response elements (MRE) and transactivates target genes. The effect of MC is to increase ion and water transport and thus raise extracellular fluid volume and blood pressure and lower potassium levels.
Ptm: Phosphorylated.
Similarity: Belongs to the nuclear hormone receptor family. NR3 subfamily.
Similarity: Contains 1 nuclear receptor DNA-binding domain.
Subcellular Location: Cytoplasm. Nucleus. Endoplasmic reticulum membrane; Peripheral membrane protein. Note=Cytoplasmic and nuclear in the absence of ligand; nuclear after ligand-binding. When bound to HSD11B2, it is found associated with the endoplasmic reticulum membrane.
Subunit: Heteromultimeric cytoplasmic complex with HSP90, HSP70, and FKBP4, in the absence of ligand. After ligand binding, it translocates to the nucleus and binds to DNA as a homodimer and as a heterodimer with NR3C1. May interact with HSD11B2 in the absence of ligand. Binds the coactivators NCOA1, NCOA2, TIF1 and NRIP1. {ECO
Tissue Specificity: Ubiquitous. Highly expressed in distal tubules, convoluted tubules and cortical collecting duct in kidney, and in sweat glands. Detected at lower levels in cardiomyocytes, in epidermis and in colon enterocytes.
KEGG pathways: Aldosterone-regulated sodium reabsorption
Reactome pathways: Nuclear Receptor transcription pathway
GO function: sequence-specific DNA binding (IEA); sequence-specific DNA binding transcription factor activity (TAS); steroid binding (IEA); steroid hormone receptor activity (TAS); zinc ion binding (IEA)
GO process: gene expression (TAS); signal transduction (TAS); transcription initiation from RNA polymerase II promoter (TAS)
GO component: endoplasmic reticulum (IEA); membrane (IEA); nucleoplasm (TAS); receptor complex (IDA)
Domains: Nuclear hormone receptor, ligand-binding; Nuclear hormone receptor, ligand-binding, core; Zinc finger, NHR/GATA-type; Zinc finger, nuclear hormone receptor-type